MNXR180189: RXN-8368

Reaction: 1,2-di-(9Z,12Z,15Z-octadecatrienoyl)-3-beta-D-galactosyl-sn-glycerol + H2O = 1-18:2-2-18:3-monogalactosyldiacylglycerol
Not balanced or not checked.
Compounds:
- 1,2-di-(9Z,12Z,15Z-octadecatrienoyl)-3-beta-D-galactosyl-sn-glycerol (MNXM62080; slm:000500548), C45H74O10, charge 0, SMILES CC/C=C\C/C=C\C/C=C\CCCCCCCC(=O)OC[C@H](CO[C@@H]1O[C@H](CO)[C@H](O)[C@H](O)[C@H]1O)OC(=O)CCCCCCC/C=C\C/C=C\C/C=C\CC
- H2O (WATER; mnx:WATER), H2O, charge 0, SMILES [H]O[H]
- 1-18:2-2-18:3-monogalactosyldiacylglycerol (MNXM734134; metacycM:CPD-8166), C45H76O10, charge 0, SMILES CC/C=C\C/C=C\C/C=C/CCCCCCCC(=O)O[C@H](COC(=O)CCCCCCC/C=C\C/C=C\CCCCC)CO[C@@H]1O[C@H](CO)[C@H](O)[C@H](O)[C@H]1O
EC numbers: 1.14.99.-

The same reaction in each source database:
- ModelSEED rxn32597 (RXN-8368; rxn1354_p): 1-(9Z,12Z-octadecadienoyl)-2-(9Z,12Z,15Z-octadecatrienoyl)-3-O-beta-D-galactosyl-sn-glycerol = H2O + 1,2-(9Z,12Z,15Z-octadecatrienoyl)-3-O-beta-D-galactosyl-sn-glycerol
- ModelSEED rxn32601 (RXN-8368; rxn1354_r): 1-(9Z,12Z-octadecadienoyl)-2-(9Z,12Z,15Z-octadecatrienoyl)-3-O-beta-D-galactosyl-sn-glycerol = H2O + 1,2-(9Z,12Z,15Z-octadecatrienoyl)-3-O-beta-D-galactosyl-sn-glycerol
